Organism: Lachnospira eligens (strain ATCC 27750 / DSM 3376 / VPI C15-48 / C15-B4) (Eubacterium eligens)

Sub-pathway: L-valine from pyruvate
Step 3 of 4: Dihydroxy-acid dehydratase, gene ilvD (EUBELI_00762), UniProt C4Z566, EC 4.2.1.9
  (2R)-2,3-dihydroxy-3-methylbutanoate => 3-methyl-2-oxobutanoate + H2O [RHEA:24809]
  (2R,3R)-2,3-dihydroxy-3-methylpentanoate => (S)-3-methyl-2-oxopentanoate + H2O [RHEA:27694]
  Cofactors: [2Fe-2S] cluster, Mg(2+)
  Evidence for the pathway: by sequence model

Pathway: L-valine biosynthesis (amino-acid biosynthesis) in Lachnospira eligens (strain ATCC 27750 / DSM 3376 / VPI C15-48 / C15-B4) (Eubacterium eligens).
